# F-BAR and double SH3 domains protein
KEGG ortholog K20125
Symbol: FCHSD

[Functional classification]
KEGG Orthology (KO) > Brite Hierarchies > Protein families: genetic information processing > Membrane trafficking
Membrane trafficking > Endocytosis > Bin/Amphiphysin/Rvs (BAR) family proteins > F-BAR proteins

[Genes in model organisms]
Homo sapiens (human): FCHSD1, FCHSD2
Mus musculus (house mouse): Fchsd2, Fchsd1
Drosophila melanogaster (fruit fly): nwk
Rattus norvegicus (rat): Fchsd1, Fchsd2
Danio rerio (zebrafish): si:ch211-176g13.8, fchsd2

[References]
Coyle IP et al. Nervous wreck, an SH3 adaptor protein that interacts with Wsp, regulates synaptic growth in Drosophila. Neuron 41:521-34 (2004) doi:10.1016/S0896-6273(04)00016-9
